OptFlux repository model iOG654: unsaturated, even numbered fatty acid beta-oxidation
Organism: Natronomonas pharaonis
1 reaction.
The model file names no subsystems; reactions are grouped by the subsystem or pathway that their identifiers have in BiGG, VMH, KEGG or MetaCyc, so a group may be only a fragment of its pathway.

- Crotonoyl-CoA + H2O ⇌ 3-Hydroxybutanoyl-CoA in the intracellular. 4.2.1.17, no gene assigned.